Quercetin (part 13 of 13)
Homo sapiens, Comparative Toxicogenomics Database, MeSH D011794

- Quercetin inhibits the reaction [Paraquat results in increased positive regulation of reactive oxygen species biosynthetic process], in Lymphocytes (PMID 32527420)
- Quercetin inhibits the reaction [tert-butyl peroxide results in increased positive regulation of reactive oxygen species biosynthetic process], in Myeloid Progenitor Cells, Cell Line, Tumor (PMID 25293876)
- Quercetin inhibits the reaction [Tetradecanoylphorbol Acetate results in increased positive regulation of reactive oxygen species biosynthetic process], in Erythroblasts, Cell Line, Tumor (PMID 20523355)
- Quercetin inhibits the reaction [TNF protein results in increased positive regulation of reactive oxygen species biosynthetic process], in Hep G2 Cells (PMID 22452660)
- Quercetin results in decreased positive regulation of reactive oxygen species biosynthetic process, in Conjunctiva, Epithelial Cells, Cell Line (PMID 26066604)
- Quercetin results in decreased positive regulation of reactive oxygen species biosynthetic process, in Aorta, Endothelial Cells, Cells, Cultured (PMID 27454768)
- Quercetin results in decreased positive regulation of reactive oxygen species biosynthetic process, in Hep G2 Cells (PMID 26311153)
- Quercetin results in decreased positive regulation of reactive oxygen species biosynthetic process, in Ovary, Cell Line, Tumor (PMID 24999622)
- Quercetin results in increased positive regulation of reactive oxygen species biosynthetic process, in Keratinocytes, Cell Line (PMID 19138980)
- Quercetin results in increased positive regulation of reactive oxygen species biosynthetic process, in MCF-7 Cells (PMID 19293639, 20083342)
- Quercetin results in increased positive regulation of reactive oxygen species biosynthetic process, in Stomach, Cell Line, Tumor (PMID 30152185)
- Quercetin results in increased positive regulation of release of cytochrome c from mitochondria, in Myeloid Progenitor Cells, Cell Line, Tumor (PMID 25293876)
- Quercetin results in increased positive regulation of release of cytochrome c from mitochondria, in Synovial Membrane, Fibroblasts, Cells, Cultured (PMID 22983795)
- Quercetin inhibits the reaction [Indomethacin results in increased positive regulation of release of sequestered calcium ion into cytosol], in Caco-2 Cells (PMID 23022152)
- [Thapsigargin results in increased positive regulation of release of sequestered calcium ion into cytosol] which results in decreased susceptibility to Quercetin, in Hepatocytes, Cell Line, Tumor (PMID 26341291)
- [Quercetin co-treated with hyperoside] results in increased positive regulation of removal of superoxide radicals, in Prostate, Cell Line, Tumor (PMID 25354548)
- Quercetin results in decreased positive regulation of stem cell population maintenance, in Neuroglia, Cell Line, Tumor (PMID 27468969)
- Quercetin results in decreased positive regulation of stem cell proliferation, in Neuroglia, Cell Line, Tumor (PMID 27468969)
- Quercetin inhibits the reaction [ochratoxin A results in decreased positive regulation of superoxide dismutase activity], in Leukocytes, Mononuclear, Cells, Cultured (PMID 25532488)
- Quercetin analog results in decreased positive regulation of transcription from RNA polymerase II promoter in response to heat stress, in Jurkat Cells (PMID 21798748)
- Quercetin results in decreased positive regulation of transcription from RNA polymerase II promoter in response to heat stress, in Jurkat Cells (PMID 21798748)
- [Quercetin co-treated with hyperoside] results in decreased positive regulation of trophoblast cell migration, in Prostate, Cell Line, Tumor (PMID 25354548)
- Quercetin affects the reaction [Tetradecanoylphorbol Acetate results in increased prostaglandin biosynthetic process], in Colon, Epithelial Cells, Cell Line, Transformed (PMID 16552572)
- Quercetin inhibits the reaction [Buthionine Sulfoximine promotes the reaction [Tetradecanoylphorbol Acetate results in increased prostaglandin biosynthetic process]], in Skin, Fibroblasts, Cells, Cultured (PMID 11164475)
- Quercetin inhibits the reaction [IL1B protein results in increased prostaglandin biosynthetic process], in Caco-2 Cells (PMID 24134915)
- Quercetin inhibits the reaction [Lipopolysaccharides results in increased prostaglandin biosynthetic process], in Monocytes (PMID 18096136)
- Quercetin inhibits the reaction [Tetradecanoylphorbol Acetate results in increased prostaglandin biosynthetic process], in Skin, Fibroblasts, Cells, Cultured (PMID 11164475)
- Quercetin results in decreased prostaglandin biosynthetic process, in Colon, Cell Line, Tumor (PMID 16552572)
- Quercetin results in decreased protein kinase activity, in Skin, Cell Line, Tumor (PMID 10556937)
- Quercetin results in decreased protein kinase activity, in Hep G2 Cells (PMID 10556937)
- Quercetin results in decreased protein kinase activity, in MCF-7 Cells (PMID 10556937)
- Quercetin results in decreased protein kinase activity, in Pancreas, Cell Line, Tumor (PMID 10556937)
- Quercetin inhibits the reaction [Tetradecanoylphorbol Acetate results in increased protein kinase C activity], in Human Umbilical Vein Endothelial Cells, Cell Line, Transformed (PMID 10484327)
- Quercetin inhibits the reaction [Hydrogen Peroxide results in increased protein modification process], in Brain, Cell Line, Tumor (PMID 25108166)
- Ascorbic Acid promotes the reaction [Quercetin inhibits the reaction [tert-Butylhydroperoxide results in increased protein oxidation]], in Erythrocytes (PMID 12818473)
- Quercetin inhibits the reaction [ochratoxin A results in increased protein oxidation], in Leukocytes, Mononuclear, Cells, Cultured (PMID 25532488)
- Quercetin inhibits the reaction [tert-Butylhydroperoxide results in increased protein oxidation], in Erythrocytes (PMID 12818473)
- Quercetin results in decreased protein phosphorylation, in Pancreas, Cell Line, Tumor (PMID 12168845)
- Quercetin results in decreased protein phosphorylation (PMID 1812286)
- Quercetin results in decreased protein tyrosine kinase activity, in Epithelium, Tumor Cells, Cultured (PMID 1812286)
- Quercetin results in decreased protein tyrosine kinase activity, in Epithelium, Cells, Cultured (PMID 1812286)
- Quercetin inhibits the reaction [Lipopolysaccharides results in increased pyroptosis], in Chondrocytes, Cell Line, Transformed (PMID 34791735)
- Quercetin inhibits the reaction [NLRP3 protein promotes the reaction [Lipopolysaccharides results in increased pyroptosis]], in Chondrocytes, Cell Line, Transformed (PMID 34791735)
- G3BP1 protein inhibits the reaction [Quercetin results in decreased pyruvate kinase activity], in Tongue, Epithelial Cells, Cell Line, Tumor (PMID 35945655)
- Quercetin results in decreased pyruvate kinase activity, in Tongue, Epithelial Cells, Cell Line, Tumor (PMID 35945655)
- Acetylcysteine inhibits the reaction [Quercetin results in increased reactive oxygen species biosynthetic process], in HCT116 Cells (PMID 24535669)
- Acetylcysteine inhibits the reaction [Quercetin results in increased reactive oxygen species biosynthetic process], in Ovary, Cell Line, Tumor (PMID 24612139)
- Catechin promotes the reaction [Quercetin inhibits the reaction [AGT protein results in increased reactive oxygen species biosynthetic process]], in Mesenteric Arteries, Myocytes, Smooth Muscle, Cells, Cultured (PMID 22295890)
- Ellagic Acid affects the reaction [Quercetin results in increased reactive oxygen species biosynthetic process], in Blood, Cell Line, Tumor (PMID 15735102)
- MAP3K5 protein affects the reaction [Quercetin results in increased reactive oxygen species biosynthetic process], in MCF-7 Cells (PMID 24535669)
- [Quercetin co-treated with hyperoside] inhibits the reaction [Hydrogen Peroxide results in increased reactive oxygen species biosynthetic process], in Kidney, Cell Line, Tumor (PMID 24173369)
- Quercetin inhibits the reaction [5-methylselenylmethyl-2'-deoxyuridine results in increased reactive oxygen species biosynthetic process], in HL-60 Cells (PMID 22002103)
- Quercetin inhibits the reaction [5-phenylselenylmethyl-2'-deoxyuridine results in increased reactive oxygen species biosynthetic process], in HL-60 Cells (PMID 22002103)
- Quercetin inhibits the reaction [AGT protein results in increased reactive oxygen species biosynthetic process], in Mesenteric Arteries, Myocytes, Smooth Muscle, Cells, Cultured (PMID 22295890)
- Quercetin inhibits the reaction [Amitrole promotes the reaction [Hydrogen Peroxide results in increased reactive oxygen species biosynthetic process]], in Hep G2 Cells (PMID 19723100)
- Quercetin inhibits the reaction [[Buthionine Sulfoximine co-treated with Carmustine co-treated with Amitrole] promotes the reaction [Hydrogen Peroxide results in increased reactive oxygen species biosynthetic process]], in Hep G2 Cells (PMID 19723100)
- Quercetin inhibits the reaction [[Buthionine Sulfoximine co-treated with Carmustine] promotes the reaction [Hydrogen Peroxide results in increased reactive oxygen species biosynthetic process]], in Hep G2 Cells (PMID 19723100)
- Quercetin inhibits the reaction [chromium hexavalent ion results in increased reactive oxygen species biosynthetic process], in Lung, Cell Line (PMID 28881718)
- Quercetin inhibits the reaction [Hydrogen Peroxide results in increased reactive oxygen species biosynthetic process], in Brain, Cell Line, Tumor (PMID 25108166)
- Quercetin inhibits the reaction [Hydrogen Peroxide results in increased reactive oxygen species biosynthetic process], in Hep G2 Cells (PMID 19723100)
- Quercetin inhibits the reaction [Hydrogen Peroxide results in increased reactive oxygen species biosynthetic process], in HeLa Cells (PMID 19194971)
- Quercetin inhibits the reaction [[IGF1 protein co-treated with Estradiol] results in increased reactive oxygen species biosynthetic process], in MCF-7 Cells (PMID 17458902)
- Quercetin inhibits the reaction [Silver analog results in increased reactive oxygen species biosynthetic process], in Caco-2 Cells (PMID 27113704)
- Quercetin inhibits the reaction [tert-Butylhydroperoxide results in increased reactive oxygen species biosynthetic process], in Hepatocytes, Cell Line, Transformed (PMID 27050144)
- Quercetin inhibits the reaction [Tetradecanoylphorbol Acetate results in increased reactive oxygen species biosynthetic process], in Endothelial Cells (PMID 10865939)
- Quercetin inhibits the reaction [zearalenol results in increased reactive oxygen species biosynthetic process], in HCT116 Cells (PMID 26584763)
- Quercetin promotes the reaction [Catechin inhibits the reaction [AGT protein results in increased reactive oxygen species biosynthetic process]], in Mesenteric Arteries, Myocytes, Smooth Muscle, Cells, Cultured (PMID 22295890)
- Quercetin results in decreased reactive oxygen species biosynthetic process, in Hep G2 Cells (PMID 19958256)
- Quercetin results in increased reactive oxygen species biosynthetic process, in MCF-7 Cells (PMID 24535669)
- Quercetin results in increased reactive oxygen species biosynthetic process, in HCT116 Cells (PMID 24535669)
- Quercetin results in increased reactive oxygen species biosynthetic process, in Ovary, Cell Line, Tumor (PMID 24612139)
- Quercetin results in increased reactive oxygen species biosynthetic process, in Blood, Cell Line, Tumor (PMID 15735102)
- Quercetin results in increased reactive oxygen species biosynthetic process, in Prostate, Cell Line, Tumor (PMID 28811126)
- 3-methyladenine inhibits the reaction [[Quercetin results in increased reactive oxygen species metabolic process] which results in increased abundance of Reactive Oxygen Species], in Tongue, Cell Line, Tumor (PMID 40009568)
- BML-275 inhibits the reaction [[Quercetin results in increased reactive oxygen species metabolic process] which results in increased abundance of Reactive Oxygen Species], in Tongue, Cell Line, Tumor (PMID 40009568)
- kaempferol promotes the reaction [Quercetin inhibits the reaction [Hydrogen Peroxide results in increased reactive oxygen species metabolic process]], in Hep G2 Cells (PMID 25111660)
- pterostilbene promotes the reaction [Quercetin inhibits the reaction [Hydrogen Peroxide results in increased reactive oxygen species metabolic process]], in Hep G2 Cells (PMID 25111660)
- Quercetin affects reactive oxygen species metabolic process, in MCF-7 Cells (PMID 32530119)
- [Quercetin affects reactive oxygen species metabolic process] which affects the abundance of Reactive Oxygen Species, in MCF-7 Cells (PMID 32530119)
- Quercetin inhibits the reaction [Hydrogen Peroxide results in increased reactive oxygen species metabolic process], in Hep G2 Cells (PMID 25111660)
- Quercetin inhibits the reaction [[Lipopolysaccharides affects reactive oxygen species metabolic process] which results in increased abundance of Reactive Oxygen Species], in Chondrocytes, Cell Line, Transformed (PMID 34791735)
- Quercetin inhibits the reaction [[TNF protein results in increased reactive oxygen species metabolic process] which results in increased abundance of Reactive Oxygen Species], in Dermis, Fibroblasts, Cells, Cultured, Intracellular Space (PMID 39127184)
- Quercetin promotes the reaction [kaempferol inhibits the reaction [Hydrogen Peroxide results in increased reactive oxygen species metabolic process]], in Hep G2 Cells (PMID 25111660)
- Quercetin promotes the reaction [pterostilbene inhibits the reaction [Hydrogen Peroxide results in increased reactive oxygen species metabolic process]], in Hep G2 Cells (PMID 25111660)
- Quercetin results in increased reactive oxygen species metabolic process, in Tongue, Cell Line, Tumor (PMID 40009568)
- [Quercetin results in increased reactive oxygen species metabolic process] which results in increased abundance of Reactive Oxygen Species, in Tongue, Cell Line, Tumor (PMID 40009568)
- [Resveratrol co-treated with Quercetin] affects reactive oxygen species metabolic process, in HT29 Cells (PMID 23530649)
- SIRT3 protein affects the reaction [[Quercetin results in increased reactive oxygen species metabolic process] which results in increased abundance of Reactive Oxygen Species], in Tongue, Cell Line, Tumor (PMID 40009568)
- Tamoxifen inhibits the reaction [[Quercetin affects reactive oxygen species metabolic process] which affects the abundance of Reactive Oxygen Species], in MCF-7 Cells (PMID 32530119)
- Quercetin inhibits the reaction [EGF protein results in increased regulation of MAPK cascade], in Prostate, Cell Line, Tumor (PMID 12888923)
- Quercetin inhibits the reaction [TGFA protein results in increased regulation of MAPK cascade], in Prostate, Cell Line, Tumor (PMID 12888923)
- Quercetin results in decreased regulation of MAPK cascade, in Skin, Fibroblasts (PMID 12653748)
- Quercetin results in decreased regulation of MAPK cascade, in Prostate, Cell Line, Tumor (PMID 12888923)
- 6-chloro-2,3,4,9-tetrahydro-1H-carbazole-1-carboxamide inhibits the reaction [Quercetin inhibits the reaction [Isoniazid affects regulation of mitochondrial membrane potential]], in Hep G2 Cells (PMID 31332904)
- bicalutamide promotes the reaction [[Quercetin co-treated with Curcumin] affects regulation of mitochondrial membrane potential], in Pancreas, Cell Line, Tumor (PMID 27132804)
- Dihydrotestosterone inhibits the reaction [[Quercetin co-treated with Curcumin] affects regulation of mitochondrial membrane potential], in Pancreas, Cell Line, Tumor (PMID 27132804)
- Quercetin affects regulation of mitochondrial membrane potential, in Brain, Astrocytes, Cell Line, Tumor (PMID 24126416)
- Quercetin affects regulation of mitochondrial membrane potential, in Brain, Cell Line, Tumor (PMID 24126416)
- Quercetin affects regulation of mitochondrial membrane potential, in Prostate, Cell Line, Tumor (PMID 20658310, 22431435)
- Quercetin affects regulation of mitochondrial membrane potential, in HCT116 Cells (PMID 24535669)
- Quercetin affects regulation of mitochondrial membrane potential, in MCF-7 Cells (PMID 20803121)
- Quercetin affects regulation of mitochondrial membrane potential, in Ovary, Cell Line, Tumor (PMID 24612139)
- Quercetin affects regulation of mitochondrial membrane potential, in Salivary Glands, Cell Line, Tumor (PMID 20386985)
- Quercetin affects regulation of mitochondrial membrane potential, in Lung, Cell Line, Tumor (PMID 25830055)
- Quercetin affects regulation of mitochondrial membrane potential, in K562 Cells (PMID 25339540)
- Quercetin affects regulation of mitochondrial membrane potential, in MCF-7 Cells, Mitochondria (PMID 32530119)
- [Quercetin co-treated with Curcumin] affects regulation of mitochondrial membrane potential, in Pancreas, Cell Line, Tumor (PMID 27132804)
- [Quercetin co-treated with Temozolomide] results in decreased regulation of mitochondrial membrane potential, in Astrocytes, Cell Line, Tumor (PMID 20654599)
- Quercetin inhibits the reaction [Isoniazid affects regulation of mitochondrial membrane potential], in Hep G2 Cells (PMID 31332904)
- Quercetin inhibits the reaction [tert-Butylhydroperoxide affects regulation of mitochondrial membrane potential], in Hepatocytes, Cell Line, Transformed (PMID 27050144)
- Quercetin inhibits the reaction [zearalenol affects regulation of mitochondrial membrane potential], in HCT116 Cells (PMID 26584763)
- Quercetin promotes the reaction [FASLG protein affects regulation of mitochondrial membrane potential], in U937 Cells (PMID 21750559)
- Quercetin promotes the reaction [TNFSF10 protein affects regulation of mitochondrial membrane potential], in U937 Cells (PMID 21750559)
- [Quercetin results in increased susceptibility to Doxorubicin] which affects regulation of mitochondrial membrane potential, in K562 Cells (PMID 25339540)
- Tamoxifen affects the reaction [Quercetin affects regulation of mitochondrial membrane potential], in MCF-7 Cells, Mitochondria (PMID 32530119)
- [Cisplatin co-treated with Quercetin] results in increased release of cytochrome c from mitochondria, in Cell Line, Tumor (PMID 16082193)
- Quercetin results in increased release of cytochrome c from mitochondria, in Brain, Cell Line, Tumor (PMID 24126416)
- Quercetin results in increased release of cytochrome c from mitochondria, in Brain, Astrocytes, Cell Line, Tumor (PMID 24126416)
- Quercetin results in increased release of cytochrome c from mitochondria, in HCT116 Cells (PMID 24535669)
- Quercetin results in increased release of cytochrome c from mitochondria, in HL-60 Cells (PMID 21165570)
- Quercetin results in increased release of cytochrome c from mitochondria, in Cell Line, Tumor (PMID 16082193)
- Quercetin results in increased release of cytochrome c from mitochondria, in Salivary Glands, Cell Line, Tumor (PMID 20386985)
- Quercetin results in increased release of cytochrome c from mitochondria, in Lung, Cell Line, Tumor (PMID 25830055)
- Quercetin results in increased release of cytochrome c from mitochondria, in Prostate, Cell Line, Tumor (PMID 18455702)
- [Quercetin results in increased susceptibility to TNFSF10 protein] which results in increased release of cytochrome c from mitochondria, in B-Lymphocytes, Cell Line, Tumor (PMID 21933852)
- Quercetin inhibits the reaction [alanyl-tyrosyl-prolyl-glycyl-lysyl-phenylalanine results in increased release of sequestered calcium ion into cytosol], in Blood Platelets (PMID 19814731)
- Quercetin inhibits the reaction [TFLLRNPNDK-NH2 results in increased release of sequestered calcium ion into cytosol], in Blood Platelets (PMID 19814731)
- Quercetin results in decreased response to antineoplastic agent, in Ovary, Cell Line, Tumor (PMID 24999622)
- [Quercetin results in decreased response to antineoplastic agent] which results in decreased susceptibility to Cisplatin, in Ovary, Cell Line, Tumor (PMID 24999622)
- [Quercetin results in decreased response to antineoplastic agent] which results in decreased susceptibility to Fluorouracil, in Ovary, Cell Line, Tumor (PMID 24999622)
- [Quercetin results in decreased response to antineoplastic agent] which results in decreased susceptibility to Paclitaxel, in Ovary, Cell Line, Tumor (PMID 24999622)
- [Quercetin results in decreased response to antineoplastic agent] which results in decreased susceptibility to pirarubicin, in Ovary, Cell Line, Tumor (PMID 24999622)
- Quercetin results in increased response to antineoplastic agent, in Lung, Cell Line, Tumor (PMID 26050647)
- [Quercetin results in increased response to antineoplastic agent] which results in increased susceptibility to Gemcitabine, in Lung, Cell Line, Tumor (PMID 26050647)
- Quercetin affects response to heat, in MCF-7 Cells (PMID 27041924)
- Quercetin affects response to heat, in Hepatocytes, Cell Line, Tumor (PMID 27041924)
- [Quercetin affects response to heat] which results in increased expression of CASP3 protein modified form, in MCF-7 Cells (PMID 27041924)
- [Quercetin affects response to heat] which results in increased expression of CASP3 protein modified form, in Hepatocytes, Cell Line, Tumor (PMID 27041924)
- Quercetin inhibits the reaction [sodium arsenite affects response to sodium arsenite], in MCF-7 Cells (PMID 17931660)
- Quercetin inhibits the reaction [[Guanosine 5'-O-(3-Thiotriphosphate) co-treated with Tetradecanoylphorbol Acetate] results in increased serotonin secretion by platelet], in Blood Platelets (PMID 8928743)
- Quercetin inhibits the reaction [Guanosine 5'-O-(3-Thiotriphosphate) results in increased serotonin secretion by platelet], in Blood Platelets (PMID 8928743)
- [Quercetin co-treated with sodium arsenite] results in increased sialylation, in MCF-7 Cells (PMID 17931660)
- [Quercetin co-treated with sodium arsenite] results in increased sialylation, in Breast, Cell Line, Tumor (PMID 17931660)
- Quercetin results in decreased sialylation, in MCF-7 Cells (PMID 17931660)
- Quercetin inhibits the reaction [lipopolysaccharide, E. coli O26-B6 promotes the reaction [N-Formylmethionine Leucyl-Phenylalanine results in increased superoxide anion generation]], in Neutrophils (PMID 16389571)
- Quercetin inhibits the reaction [zearalenol results in increased superoxide anion generation], in HCT116 Cells (PMID 26584763)
- Quercetin results in increased superoxide anion generation, in Blood, Cell Line, Tumor (PMID 30171828)
- Quercetin inhibits the reaction [Benzoic Acid results in decreased superoxide dismutase activity], in Erythrocytes (PMID 24745150)
- Quercetin inhibits the reaction [Citric Acid results in decreased superoxide dismutase activity], in Erythrocytes (PMID 24745150)
- Quercetin inhibits the reaction [chromium hexavalent ion results in increased superoxide-generating NADPH oxidase activity], in Lung, Cell Line (PMID 27344173)
- Quercetin inhibits the reaction [Lipopolysaccharides results in increased superoxide metabolic process], in Neutrophils (PMID 16389571)
- Quercetin inhibits the reaction [Silver analog results in increased superoxide metabolic process], in Caco-2 Cells (PMID 27113704)
- Quercetin results in increased susceptibility to natural killer cell mediated cytotoxicity, in Myeloid Progenitor Cells, Cell Line, Tumor (PMID 20386467)
- Quercetin results in increased susceptibility to natural killer cell mediated cytotoxicity, in Stomach, Cell Line, Tumor (PMID 20386467)
- Quercetin results in increased susceptibility to natural killer cell mediated cytotoxicity, in Colon, Cell Line, Tumor (PMID 20386467)
- Quercetin affects the reaction [CD40 protein affects translation], in HeLa Cells (PMID 15611226)
- Quercetin inhibits the reaction [[Fatty Acids co-treated with INS protein] results in increased triglyceride biosynthetic process], in Hep G2 Cells (PMID 24648896)
- [Resveratrol co-treated with pterostilbene co-treated with Quercetin co-treated with tocotrienol, delta co-treated with Niacin] results in decreased triglyceride biosynthetic process, in Serum (PMID 24319627)
- Quercetin inhibits the reaction [VEGFA protein results in increased tube formation], in Human Umbilical Vein Endothelial Cells (PMID 23094058)
- Quercetin results in decreased vascular associated smooth muscle cell migration, in Aorta, Myocytes, Smooth Muscle, Cells, Cultured (PMID 11854699)
- Quercetin affects the reaction [[Copper Sulfate co-treated with Glucose] results in increased vitamin E metabolic process], in Plasma (PMID 19489629)
- arctigenin promotes the reaction [Quercetin results in decreased wound healing, spreading of cells], in Prostate, Cell Line, Tumor (PMID 25380086)
- prolinedithiocarbamate inhibits the reaction [Quercetin results in decreased wound healing, spreading of cells], in Caco-2 Cells (PMID 27279714)
- Quercetin affects wound healing, spreading of cells, in MCF-7 Cells (PMID 32530119)
- Quercetin promotes the reaction [arctigenin results in decreased wound healing, spreading of cells], in Prostate, Cell Line, Tumor (PMID 25380086)
- Quercetin results in decreased wound healing, spreading of cells, in Tongue, Cell Line, Tumor (PMID 23645742)
- Quercetin results in decreased wound healing, spreading of cells, in Caco-2 Cells (PMID 27279714)
- Quercetin results in decreased wound healing, spreading of cells, in Skin, Cell Line, Tumor (PMID 24275163)
- Quercetin results in decreased wound healing, spreading of cells, in Orbit, Fibroblasts, Cells, Cultured (PMID 22871832)
- Quercetin results in decreased wound healing, spreading of cells, in Prostate, Cell Line, Tumor (PMID 25380086, 28811126)
- Quercetin results in decreased wound healing, spreading of cells, in Pancreas, Cell Line, Tumor (PMID 33070227)
- Quercetin results in decreased wound healing, spreading of cells, in Esophagus, Cell Line, Tumor (PMID 36094770)
- SHH protein inhibits the reaction [Quercetin results in decreased wound healing, spreading of cells], in Pancreas, Cell Line, Tumor (PMID 33070227)
- Tamoxifen affects the reaction [Quercetin affects wound healing, spreading of cells], in MCF-7 Cells (PMID 32530119)
- TLR4 protein affects the reaction [Quercetin results in decreased wound healing, spreading of cells], in Caco-2 Cells (PMID 27279714)
- [Ascorbic Acid results in decreased xenobiotic catabolic process] which results in decreased abundance of Quercetin metabolite, in Keratinocytes, Cell Line (PMID 19138980)
- [Ascorbic Acid results in decreased xenobiotic catabolic process] which results in decreased oxidation of and results in increased stability of Quercetin, in Keratinocytes, Cell Line (PMID 19138980)
- Quercetin affects xenobiotic catabolic process, in Plasma (PMID 19215233)
- Quercetin affects xenobiotic catabolic process, in Urine (PMID 19215233)
- [Quercetin affects xenobiotic catabolic process] which affects the metabolism of Caffeine, in Plasma (PMID 19215233)
- [Quercetin affects xenobiotic catabolic process] which affects the metabolism of Caffeine, in Urine (PMID 19215233)
- [[Quercetin affects xenobiotic catabolic process] which affects the metabolism of Caffeine] which results in decreased abundance of 1,7-dimethylxanthine, in Plasma (PMID 19215233)
- [[Quercetin affects xenobiotic catabolic process] which affects the metabolism of Caffeine] which results in decreased abundance of 1,7-dimethylxanthine, in Urine (PMID 19215233)
- [[Quercetin affects xenobiotic catabolic process] which affects the metabolism of Caffeine] which results in decreased abundance of 1-methylxanthine, in Plasma (PMID 19215233)
- [[Quercetin affects xenobiotic catabolic process] which affects the metabolism of Caffeine] which results in decreased abundance of 1-methylxanthine, in Urine (PMID 19215233)
- [[Quercetin affects xenobiotic catabolic process] which affects the metabolism of Caffeine] which results in increased abundance of 1,7-dimethyluric acid, in Urine (PMID 19215233)
- [[Quercetin affects xenobiotic catabolic process] which affects the metabolism of Caffeine] which results in increased abundance of 1-methyluric acid, in Urine (PMID 19215233)
- Quercetin results in decreased xenobiotic catabolic process, in Liver, Microsomes (PMID 7908050)
- [Quercetin results in decreased xenobiotic catabolic process] which results in decreased hydroxylation of Paclitaxel, in Liver, Microsomes (PMID 7908050)
- [[Quercetin results in decreased xenobiotic catabolic process] which results in decreased hydroxylation of Paclitaxel] which results in decreased chemical synthesis of 6-hydroxytaxol, in Liver, Microsomes (PMID 7908050)
- Quercetin inhibits the reaction [[Enzymes and Coenzymes results in increased xenobiotic metabolic process] which results in increased metabolism of saikogenin A analog], in Liver, Cell-Free System (PMID 35101544)
- Quercetin results in decreased xenobiotic metabolic process, in Hep G2 Cells (PMID 9429083)
- Quercetin results in increased xenobiotic transmembrane transport, in K562 Cells (PMID 21867607)
- [Quercetin results in increased xenobiotic transmembrane transport] which results in increased uptake of Doxorubicin, in K562 Cells (PMID 21867607)
